NsrR regulon
Psychromonas ingrahamii 37, RegPrecise 3

Biological process: Nitrosative stress response
Effector: Nitric oxide
Regulator family: Rrf2
Regulator locus tag: Ping_0631
Regulog: NsrR - Psychromonadaceae/Aeromonadales
Regulator type: Transcription factor
Regulation mode: repressor
Size: 3 genes in 2 operons
Method: comparative genomics reconstruction; positions are relative to the first gene's start codon

Regulated operons:
Operon nsrR-nnrS
  Site: AGATGTAAAATAAATACATCT at -49 (score 5.2)
  nsrR (Ping_0631): Nitrite-sensitive transcriptional repressor NsrR
  nnrS (Ping_0630): NnrS protein involved in response to NO
Operon hmp
  Sites: ATATGCATTTAAGATGCCTCT at -63 (score 4.2); AGAAGTATTTTAAATGCATAT at -33 (score 4.5)
  hmp (Ping_2905): Flavohemoprotein (Hemoglobin-like protein) (Flavohemoglobin) (Nitric oxide dioxygenase) (EC 1.14.12.17)
